N-acetylneuraminate degradation in Rhodococcus jostii (strain RHA1)

Class: Amino-sugar metabolism

Sub-pathway: D-fructose 6-phosphate from N-acetylneuraminate
Step 5 of 5: Glucosamine-6-phosphate deaminase, gene nagB (RHA1_ro01547), UniProt Q0SGH6, EC 3.5.99.6
  alpha-D-glucosamine 6-phosphate + H2O = beta-D-fructose 6-phosphate + NH4(+) [RHEA:12172]
  Function: Catalyzes the reversible isomerization-deamination of glucosamine 6-phosphate (GlcN6P) to form fructose 6-phosphate (Fru6P) and ammonium ion.
  Evidence for the pathway: by sequence model
